# Methyl-2-alpha-L-fucopyranosyl-beta-D-galactoside
KEGG compound C04698

Properties:
Formula: C13H24O10
Exact mass: 340.1369
Mol weight: 340.32

Reactions:
Methyl-2-alpha-L-fucopyranosyl-beta-D-galactoside + H2O <=> L-Fucose + Methyl beta-D-galactoside (R04270, EC 3.2.1.63)

Comment:
Same as: G10523

Cross-references:
PubChem: 7275
ChEBI: 17512
J-GLOBAL: J2.752.963A
